Tumorigenesis, Hepatocellular carcinoma
Key event 378, AOP-Wiki

Level of organisation: Individual
Component: object hepatocellular carcinoma (D006528), action increased
Upstream events: Increased, Induced Mutations in Critical Genes; Clonal Expansion/Cell Proliferation, to form Altered Hepatic Foci (AHF); Formation, Pro-mutagenic DNA Adducts

Part of:
- AFB1: Mutagenic Mode-of-Action leading to Hepatocellular Carcinoma (HCC) (AOP 46, as adverse outcome)

How it works:
The AO final key event results from the processes that occur in the earlier series of key events, which for AFB1 is a mutagenic MOA—the AFB1 induction of mutations in critical cancer genes that alter the phenotype of the mutant cell and set the stage for that cell to progress to a pre-neoplastic lesion and ultimately an HCC. The biological processes described in this AO, however, are not specific to a mutagenic MOA—nor necessarily demonstrated for AFB1 exposure, but occur in development of HCC from all MOAs for HCC. Thus the final key events (AHF and HCC) represent the final stages of the pathway that leads to HCC from a mutagenic MOA or other MOAs.
Hepatocellular carcinoma (HCC) is a cancer of hepatocytes, and this disease is almost always lethal in the absence of extreme intervention measures (e.g., surgery, liver transplant). A number of factors are associated with HCC including AFB1 exposure, infection with hepatitis virus (HBV), and alcohol use. A common etiologic feature of HCC, whether produced by AFB1 intoxication, HBV, cirrhosis or something else, is the presence of oxidative damage in the liver. (Ravinayagam et al., 2012 Int J Hepatol; Kim et al., 2011 J Ginseng Res).
AFB1 produces specific pro-mutagenic adducts that are believed to lead to a mutation in the p53 gene, which affects its functioning. P53 is generally considered to be a tumor suppressor gene involved in cell cycle regulation and initiation of apoptosis. When applied in vitro to hepatocytes, AFB1 produced cellular swelling, bleb formation, and lysis. These effects may be due to lipid peroxidation affecting the cell membrane from the downstream dialdehyde metabolite of the AFB1 epoxide metabolites. (Mathijs et al., 2009, 2010) This damage is reflective of oxidative stress, a known contributor to HCC (Ravinayagam et al., 2012 Int J Hepatol; Kim et al., 2011 J Ginseng Res). As discussed elsewhere in this AOP, the Nrf2-Keap1 anti-oxidant response induced by a number of chemoprotective agents can be quite effective in preventing HCC [3-8], even in the presence of a significant burden of N7- AFB1-G adducts.
The cellular damage produced by exposure to AFB1 likely leads to chronic inflammation, also a contributor to tumor progression. (Ellinger-Ziegelbauer et al., 2004) Heme oxygenase-1 (HO-1) breaks down heme to bilirubin and biliverdin that have anti-oxidant and anti-inflammatory activities (Keum et al., 2006; Caballero et al 2004) , thus countering the inflammatory response. The induction of HO-1 is part of the Nrf2-Keap1 anti-oxidant response.
From a systems biology and biochemistry perspective, the presence of oxidative stress and inflammation, although not specific only to AFB1 exposure, are strong contributors to cancer progression.(Ohnishi et al., 2013; Zheng et al., 2013; Higgs et al., 2014).

How it is measured or detected:
Hepatocellular carcinoma is detected in humans by clinical examination confirmed by pathological examination, and in laboratory test species by pathological examination.

Taxonomic applicability:
Hepatocellular carcinoma occurs in many vertebrate species including birds, fish, and mammals such as humans.

References:
Caballero F, Meiss R, Gimenez A, Batlle A, Vazquez E (2004) Immunohistochemical analysis of heme oxygenase-1 in preneoplastic and neoplastic lesions during chemical hepatocarcinogenesis. Int J Exp Pathol 85: 213-222.
Higgs MR, Chouteau P, Lerat H (2014) 'Liver let die': oxidative DNA damage and hepatotropic viruses. J Gen Virol 95: 991-1004.
Johnson NM, Egner PA, Baxter VK, Sporn MB, Wible RS, et al (2014) Complete protection against aflatoxin B1-induced liver cancer with triterpenoid: DNA adduct dosimetry, molecular signature and genotoxicity threshold. Cancer Prev Res (Phila) .
Liby KT, Sporn MB (2012) Synthetic oleanane triterpenoids: multifunctional drugs with a broad range of applications for prevention and treatment of chronic disease. Pharmacol Rev 64: 972-1003.
Liby K, Yore MM, Roebuck BD, Baumgartner KJ, Honda T, et al (2008) A novel acetylenic tricyclic bis-(cyano enone) potently induces phase 2 cytoprotective pathways and blocks liver carcinogenesis induced by aflatoxin. Cancer Res 68: 6727-6733.
Moudgil V, Redhu D, Dhanda S, Singh J (2013) A review of molecular mechanisms in the development of hepatocellular carcinoma by aflatoxin and hepatitis B and C viruses. J Environ Pathol Toxicol Oncol 32: 165-175.
Ohnishi S, Ma N, Thanan R, Pinlaor S, Hammam O, et al (2013) DNA damage in inflammation-related carcinogenesis and cancer stem cells. Oxid Med Cell Longev 2013: 387014.
Roebuck BD (2004) Hyperplasia, partial hepatectomy, and the carcinogenicity of aflatoxin B1. J Cell Biochem 91: 243-249.
Shelton P, Jaiswal AK (2013) The transcription factor NF-E2-related factor 2 (Nrf2): a protooncogene? FASEB J 27: 414-423.
U.S. EPA IRIS, (2014) available at http://www.epa.gov/iris/subst/0294.htm#woe
Yates MS, Tauchi M, Katsuoka F, Flanders KC, Liby KT, et al (2007) Pharmacodynamic characterization of chemopreventive triterpenoids as exceptionally potent inducers of Nrf2-regulated genes. Mol Cancer Ther 6: 154-162.
Yates MS, Kensler TW (2007) Keap1 eye on the target: chemoprevention of liver cancer. Acta Pharmacol Sin 28: 1331-1342.
Yates MS, Kwak MK, Egner PA, Groopman JD, Bodreddigari S, et al (2006) Potent protection against aflatoxin-induced tumorigenesis through induction of Nrf2-regulated pathways by the triterpenoid 1-[2-cyano-3-,12-dioxooleana-1,9(11)-dien-28-oyl]imidazole. Cancer Res 66: 2488-2494.
Zhang Y, Guan L, Wang X, Wen T, Xing J, Zhao J (2008) Protection of chlorophyllin against oxidative damage by inducing HO-1 and NQO1 expression mediated by PI3K/Akt and Nrf2. Free Radic Res 42: 362-371.
Zheng YW, Nie YZ, Taniguchi H (2013) Cellular reprogramming and hepatocellular carcinoma development. World J Gastroenterol 19: 8850-8860.